Ortholog: dual oxidase
KEGG ortholog K13411
Symbol: DUOX, THOX
EC: 1.6.3.1, 1.11.1.-

Pathways
* MAPK signaling pathway - fly (map04013)
* Toll and Imd signaling pathway (map04624)
* map04900 (map04900)
* Thyroid hormone synthesis (map04918)

Diseases
* Thyroid dyshormonogenesis (H00251)

Functional classification
* KEGG Orthology (KO) > Brite Hierarchies > Protein families: genetic information processing > Membrane trafficking
* Enzymes > 1. Oxidoreductases > 1.6  Acting on NADH or NADPH > 1.6.3  With oxygen as acceptor > 1.6.3.1  NAD(P)H oxidase (H2O2-forming)
* Membrane trafficking > Others > NADPH oxidases (Nox) and associated proteins > NADPH oxidases

Genes in model organisms
* Homo sapiens (human): DUOX2, DUOX1
* Mus musculus (house mouse): Duox2, Duox1
* Drosophila melanogaster (fruit fly): Duox
* Caenorhabditis elegans (nematode): duox-2, bli-3
* Rattus norvegicus (rat): Duox1, Duox2
* Danio rerio (zebrafish): duox

Cross-references
* GO: 0016174
* TC: 5.B.1.2

References
* De Deken X et al. Cloning of two human thyroid cDNAs encoding new members of the NADPH oxidase family. J Biol Chem 275:23227-33 (2000) doi:10.1074/jbc.M000916200
* De Deken X et al. Characterization of ThOX proteins as components of the thyroid H(2)O(2)-generating system. Exp Cell Res 273:187-96 (2002) doi:10.1006/excr.2001.5444
